MNXR155669: D-alanine transport via ABC peptide transporter

Reaction: D-alanine (MNXM1105731) [side 1] + H(+) (MNXM1) [side 1] + ADP (MNXM40333) [side 1] + phosphate (MNXM9) [side 1] = D-alanine (MNXM1105731) [side 2] + ATP (MNXM3) [side 1] + H2O (WATER) [side 1]
Mass and charge balanced. Transport between compartments.
Compounds:
- D-alanine (MNXM1105731; chebi:57416), C3H7NO2, charge 0, SMILES C[C@@H]([NH3+])C(=O)[O-]
- H(+) (MNXM1; mnx:PROTON), H, charge 1, SMILES [H+]
- ADP (MNXM40333; chebi:456216), C10H12N5O10P2, charge -3, SMILES NC1=NC=NC2=C1N=CN2[C@@H]1O[C@H](COP(=O)([O-])OP(=O)([O-])[O-])[C@@H](O)[C@H]1O
- phosphate (MNXM9; chebi:43474), HO4P, charge -2, SMILES [H]OP(=O)([O-])[O-]
- ATP (MNXM3; chebi:30616), C10H12N5O13P3, charge -4, SMILES NC1=NC=NC2=C1N=CN2[C@@H]1O[C@H](COP(=O)([O-])OP(=O)([O-])OP(=O)([O-])[O-])[C@@H](O)[C@H]1O
- H2O (WATER; mnx:WATER), H2O, charge 0, SMILES [H]O[H]

The same reaction in each source database:
- BiGG DALAabcpp (D-alanine transport via ABC peptide transporter): ADP C10H12N5O10P2 [cytosol] + D-Alanine [cytosol] + H+ [cytosol] + Phosphate [cytosol] = ATP C10H12N5O13P3 [cytosol] + H2O H2O [cytosol] + D-Alanine [periplasm]
